A KEGG ortholog group

[Functional classification]
  KEGG Orthology (KO) > Brite Hierarchies > Protein families: signaling and cellular processes > G protein-coupled receptors
  G protein-coupled receptors > Secretin receptor family > Others > Pigment dispersing factor (PDF)

The ortholog described above: PDF receptor
KEGG ortholog K22738
Symbol: PDFR

[Genes in model organisms]
  Drosophila melanogaster (fruit fly): Pdfr
  Caenorhabditis elegans (nematode): pdfr-1

[Cross-references]
  GO: 0004948
  TC: 9.A.14.4.2

[References]
  Hyun S et al. Drosophila GPCR Han is a receptor for the circadian clock neuropeptide PDF. Neuron 48:267-78 (2005) doi:10.1016/j.neuron.2005.08.025
